Pathway figure: PSAP in Gaucher disease (GD)
Paper: Prosaposin: A Multifaceted Protein Orchestrating Biological Processes and Diseases. Xin Li, et al. Cells. 2025 Aug;14(15). PMC12345702, F2
Text mining of the figure suggests these Homo sapiens genes: GBA1, PSAP, MTCH1, SFTPA2, MMD, APCS, SH2D1A, IK, DYRK3

Caption: PSAP in Gaucher disease (GD). Gaucher disease (GD) is primarily caused by mutations in the GBA1 gene located at chromosome 1q21. This gene encodes the lysosomal enzyme β-glucocerebrosidase (GCase), which is responsible for hydrolyzing glucosylceramide (GluCer) into glucose and ceramide. The PSAP gene encodes the precursor protein prosaposin, which is proteolytically cleaved to generate Saposin C (Sap C), one of the four saposins. Sap C regulates GCase function through the following mechanisms: (1) stabilizing the GCase protein structure to prevent degradation; (2) disrupting the lipid organization of lysosomal membranes to promote GCase binding to anionic phospholipid-enriched membrane surfaces, thereby enhancing its catalytic activity; and (3) directly participating in the hydrolysis of the substrate GluCer. When PSAP gene mutations occur (e.g., p.Pro378Arg, c.1005+1G>A splice-site variant, or biallelic deletions), Sap C production is significantly reduced or completely absent, leading to the inability of GCase to effectively bind lysosomal membranes and subsequent loss of activity. This dysfunction not only causes abnormal accumulation of GluCer but also results in widespread deposition of other sphingolipid metabolites, such as lactosylceramide (LacCer) and globotriaosylceramide (Gb3). These lipid aggregates trigger the transformation of macrophages into “Gaucher cells” (lipid-laden macrophages), which infiltrate organs such as the liver, spleen, and bone marrow, leading to anemia, thrombocytopenia, and bone damage. Additionally, Sap C deficiency disrupts axonal membrane homeostasis in the nervous system, causing progressive loss of cerebellar Purkinje cells, axonal globoid degeneration, and motor deficits (e.g., ataxia). It also activates oxidative stress and neuroinflammatory pathways, accelerating Parkinson’s disease-like neurodegenerative pathology. Created with BioRender.com
